Relations of Homo sapiens RIMKLA in Comparative Toxicogenomics Database, through Pathway Commons
Gene-to-gene relations here were derived automatically, often by joining two papers through a shared chemical. They need not mean that one gene acts on the other.

RIMKLA is affected by BKM120 [PMID 36139627]; CGP 52608 [PMID 28238834]; Copper [PMID 20971185]; N(alpha)-methyl-L-tryptophan [PMID 31054353]; Resveratrol [PMID 23557933]; S-(1,2-dichlorovinyl)-L-cysteine [PMID 35811015]; Tungsten carbide [PMID 18078969]; all-trans-retinoic acid [PMID 23724009]; aristolochic acid A [PMID 33212167]; benzo[a]pyrene [PMID 27901495]; cobalt atom [PMID 18078969]; copper(II) sulfate [PMID 19549813]; dioxygen [PMID 24236059]; doxorubicin [PMID 29803840]; fonofos [PMID 22847954]; hydrogen peroxide [PMID 20044591]; lipopolysaccharide [PMID 35811015]; nickel dichloride [PMID 21455298]; parathion [PMID 22847954]; quercetin [PMID 21632981]; silicon dioxide [PMID 25895662]; sodium arsenite [PMID 29301061]; sotorasib [PMID 36139627]; sunitinib [PMID 31533062]; terbufos [PMID 22847954].
RIMKLA is affected by thimerosal [PMID 27188386]; trametinib [PMID 36139627]; triclosan [PMID 30510588].
RIMKLA is in a complex with RORA.